EC 2.5.1.55: 3-deoxy-8-phosphooctulonate synthase (BRENDA) (part 2 of 4)
Reaction: phosphoenolpyruvate + D-arabinose 5-phosphate + H2O = 2-dehydro-3-deoxy-D-octonate 8-phosphate + phosphate

Duewel, H.S.; Sheflyan, G.Y.; Woodard, R.W. Functional and biochemical characterization of a recombinant 3-deoxy-D-manno-octulosonic acid 8-phosphate synthase from the hyperthermophilic bacterium Aquifex aeolicus (1999), Biochem. Biophys. Res. Commun., 263, 346-351.
Organisms: Aquifex aeolicus
Substrates and products: phosphoenolpyruvate + D-arabinose 5-phosphate -> 2-dehydro-3-deoxy-D-octonate 8-phosphate + phosphate
KM: 0.008 mM for D-arabinose 5-phosphate (pH 7.5, 60°C); 0.015 mM for D-arabinose 5-phosphate (pH 7.5, 70°C); 0.027 mM for D-arabinose 5-phosphate (pH 7.5, 80°C); 0.028 mM for phosphoenolpyruvate (pH 7.5, at 90°C); 0.038 mM for phosphoenolpyruvate (pH 7.5, at 80°C); 0.043 mM for phosphoenolpyruvate (pH 7.5, at 60°C or 70°C); 0.074 mM for D-arabinose 5-phosphate (pH 7.5, 90°C)
kcat: 0.38 s-1 for phosphoenolpyruvate (pH 7.5, 60°C); 0.38 s-1 for D-arabinose 5-phosphate (pH 7.5, 60°C); 0.87 s-1 for phosphoenolpyruvate (pH 7.5, 70°C); 0.87 s-1 for D-arabinose 5-phosphate (pH 7.5, 70°C); 1.47 s-1 for phosphoenolpyruvate (pH 7.5, 80°C); 1.47 s-1 for D-arabinose 5-phosphate (pH 7.5, 80°C); 2 s-1 for phosphoenolpyruvate (pH 7.5, 90°C); 2 s-1 for D-arabinose 5-phosphate (pH 7.5, 90°C)
Specific activity: 3.38 µmol/min/mg
Subunits: 3 * 29736, electrospray ionization mass spectrometry; trimer
Molecular weight: 29736 Da (3 * 29736, electrospray ionization mass spectrometry); 97600 Da (gel filtration)
Temperature optimum: 95 °C
Thermal stability: 70 °C (half-life: 30.3 h); 80 °C (half-life: 8.1 h); 90 °C (half-life: 1.5 h)
Cloning: expression in Escherichia coli

Howe, D.L.; Sundaram, A.K.; Wu, J.; Gatti, D.L.; Woodard, R.W. Mechanistic insight into 3-deoxy-D-manno-octulosonate-8-phosphate synthase and 3-deoxy-D-arabino-heptulosonate-7-phosphate synthase utilizing phosphorylated monosaccharide analogues (2003), Biochemistry, 42, 4843-4854.
Organisms: Escherichia coli
Substrates and products: in presence of D-erythrose 4-phosphate or D-ribose 5-phosphate the enzyme catalyzes the rapid consumption of approximately 1 mol of phosphoenolpyruvate per active site, after which consumption of phosphoenolpyruvate slows to a negligible but measurable rate; phosphoenolpyruvate + 2-deoxyribose 5-phosphate -> ?; phosphoenolpyruvate + D-arabinose 5-phosphate -> 2-dehydro-3-deoxy-D-octonate 8-phosphate + phosphate; phosphoenolpyruvate + erythrose 4-phosphate -> 3-deoxy-D-ribo-heptulosonate 7-phosphate (the enzyme does not catalyze the condensation of D-erythrose 4-phosphate and phosphoenolpyruvate to form 3-deoxy-D-ribo-heptulosonate 7-phosphate)
KM: 0.019 mM for D-arabinose 5-phosphate (pH 7.6, 37°C); 0.05 mM for 2-deoxyribose 5-phosphate (pH 7.6, 37°C)
kcat: 0.12 s-1 for 2-deoxyribose 5-phosphate (pH 7.6, 37°C); 6.8 s-1 for D-arabinose 5-phosphate (pH 7.6, 37°C)

Duewel, H.S.; Woodard, R.W. A metal bridge between two enzyme families. 3-Deoxy-D-manno-octulosonate-8-phosphate synthase from Aquifex aeolicus requires a divalent metal for activity (2000), J. Biol. Chem., 275, 22824-22831.
Organisms: Aquifex aeolicus
Substrates and products: phosphoenolpyruvate + D-arabinose 5-phosphate -> 2-dehydro-3-deoxy-D-octonate 8-phosphate + phosphate; phosphoenolpyruvate + erythrose 4-phosphate -> 3-deoxy-D-ribo-heptulosonate 7-phosphate
Metals and ions: Cd2+ (maximal activation below 0.1 mM); Cu2+ (maximal activation below 0.1 mM); Fe2+ (contains 0.2-0.3 equivalents of iron per enzyme subunit. FeSO4 stimulates); Zn2+ (enzyme contains approximately 0.4 equivalents of zinc per enzyme subunit. Maximal activation below 0.1 mM Zn2+)
Inhibitors (-): 1,10-phenanthroline; Cd2+ (10 mM); Cu2+ (10 mM); EDTA (reactivation by divalent metal ions); Mn2+ (10 mM); Zn2+ (10 mM)
Purification: recombinant enzyme

Wu, J.; Patel, M.A.; Sundaram, A.K.; Woodard, R.W. Functional and biochemical characterization of a recombinant Arabidopsis thaliana 3-deoxy-D-manno-octulosonate 8-phosphate synthase (2004), Biochem. J., 381, 185-193.
Organisms: Arabidopsis thaliana
Substrates and products: phosphoenolpyruvate + D-arabinose 5-phosphate -> 2-dehydro-3-deoxy-D-octonate 8-phosphate + phosphate
Metals and ions: non-metallo enzyme, no metal requirement
KM: 0.0036 mM for phosphoenolpyruvate (37°C); 0.0038 mM for D-arabinose 5-phosphate (37°C)
kcat: 5.9 s-1 for phosphoenolpyruvate (37°C); 5.9 s-1 for D-arabinose 5-phosphate (37°C)
Subunits: dimer (2 * 31519, MALDI-MS)
Molecular weight: 31519 Da (2 * 31519, MALDI-MS); 76000 Da (gel filtration)
pH optimum: 7.5
pH range: 6.5-9.5 (broad peak between pH 6.5 and 9.5 showing 90% of maximal activity)
Temperature optimum: 65 °C
Temperature range: 45-70 °C (45°C: about 50% of maximal activity, 70°C: about 55% of maximal activity)
Thermal stability: 40 °C (30 min, in absence of any substrate or in presence of D-arabinose 5-phosphate, 30% loss of activity, no inactivation in presence of phosphoenolpyruvate); 50 °C (30 min, in absence of any substrate or in presence of D-arabinose 5-phosphate, 30% loss of activity, no inactivation in presence of phosphoenolpyruvate); 60 °C (20% incrase in activity after 7 min)
Cloning: cloned into a T7-driven expression vector, overexpression in Escherichia coli
Purification: recombinant enzyme
Names used: 3-deoxy-D-manno-octulosonate 8-phosphate synthase; KDOPS

Xu, X.; Kona, F.; Wang, J.; Lu, J.; Stemmler, T.; Gatti, D.L. The catalytic and conformational cycle of Aquifex aeolicus KDO8P synthase: role of the L7 loop (2005), Biochemistry, 44, 12434-12444.
Organisms: Aquifex aeolicus
Protein: kdsA (O66496)
Substrates and products: phosphoenolpyruvate + D-arabinose 5-phosphate -> 2-dehydro-3-deoxy-D-octonate 8-phosphate + phosphate
Inhibitors (-): 2-dehydro-3-deoxy-D-octonate 8-phosphate (mutant enzyme R106G is more severely inhibited than wild-type enzyme); D-arabinose 5-phosphate (mutant enzyme R106G is less severely inhibited than wild-type enzyme); phosphate (mutant enzyme R106G is more severely inhibited than wild-type enzyme)
kcat: 0.32 s-1 for phosphoenolpyruvate (mutant enzyme R106G); 0.32 s-1 for D-arabinose 5-phosphate (mutant enzyme R1096G); 0.48 s-1 for phosphoenolpyruvate (wild-type enzyme); 0.48 s-1 for D-arabinose 5-phosphate (wild-type enzyme)
Variants: R106G (the closure of the L7 loop is impaired. The mutant enzyme shows a smaller KM-value for phosphoenolpyruvate, larger Ki-value and KM-value for D-arabinose 5-phosphate and smaller Ki-values for phosphate and 2-dehydro-3-deoxy-D-octonate 8-phosphate compared ti wild-type enzyme)
Crystal structure: X-ray structure of wild-type enzyme shows that when both phosphoenolpyruvate and D-arabinose 5-phosphate bind, the active site becomes isolated from the environment due to a conformational change of the L7 loop. The structures of the R106G mutant, without substrates, and with phosphoenolpyruvate and phosphoenolpyruvate plus D-arabinose 5-phosphate bound reveal that in R106G closure of the L7 loop is impaired
Names used: Kdo8P synthase

Shulami, S.; Yaniv, O.; Rabkin, E.; Shoham, Y.; Baasov, T. Cloning, expression, and biochemical characterization of 3-deoxy-D-manno-2-octulosonate-8-phosphate (KDO8P) synthase from the hyperthermophilic bacterium Aquifex pyrophilus (2003), Extremophiles, 7, 471-481.
Organisms: Aquifex pyrophilus
Substrates and products: phosphoenolpyruvate + D-arabinose 5-phosphate -> 2-dehydro-3-deoxy-D-octonate 8-phosphate + phosphate
Metals and ions: Cd2+ (stimulates sild-type enzyme above 0.4 mM, stimulation of mutant enzyme C11A above 1 mM); Co2+ (stimulates wild-type enzyme above 0.4 mM, no stimulation of mutant enzyme C11A); Iron (enzyme contains 0.19 mol of iron per mol of subunit); Mn2+ (stimulates wild-type enzyme above 0.4 mM, no stimulation of mutant enzyme C11A); Zinc (enzyme contains 0.26 mol of zinc per mol of subunit)
Inhibitors (-): 1,10-phenanthroline; EDTA
KM: 0.07 mM for D-arabinose 5-phosphate (60°C, pH 7.0, 0.48 mM Cd2+); 0.29 mM for phosphoenolpyruvate (60°C, pH 7.0, 0.48 mM Cd2+)
kcat: 4 s-1 for phosphoenolpyruvate (60°C, pH 7.0, 0.48 mM Cd2+); 4 s-1 for D-arabinose 5-phosphate (60°C, pH 7.0, 0.48 mM Cd2+)
Specific activity: 7.2 µmol/min/mg
Variants: C11A (mutant enzyme retains less than 1% of the wild-type activity and is incapable of metal binding. Activity is not stimulated by Mn2+, Co2+ and Zn2+. Cd2+ stimulates 2fold at a concentration above 1 mM)
pH optimum: 5.5-6 (in 10-min reaction assay)
pH range: 4.5-7.5 (pH 4.5: about 50% of maximal activity, pH 7.5: about 50% of maximal activity)
Temperature optimum: 80 °C (in 10-min reaction assay)
Temperature range: 60-90 °C (60°C: about 30% of maximal activity, 70°C: about 70% of maximal activity, 90°C: about 40% of maximal activity)
Thermal stability: 70 °C (half-life: 8.0 h); 80 °C (half-life: 2.25 h); 90 °C (half-life: 0.5 h)
Cloning: 1 15.5-kb segment containing the kdsA gene, expression in Escherichia coli
Purification: recombinant enzyme
Names used: 3-deoxy-D-manno-2-octulosonate-8-phosphate synthase; Kdo8P synthase

Sau, A.K.; Li, Z.; Anderson, K.S. Probing the role of metal ions in the catalysis of Helicobacter pylori 3-deoxy-D-manno-octulosonate-8-phosphate synthase using a transient kinetic analysis (2004), J. Biol. Chem., 279, 15787-15794.
Organisms: Helicobacter pylori
Substrates and products: phosphoenolpyruvate + D-arabinose 5-phosphate -> 2-dehydro-3-deoxy-D-octonate 8-phosphate + phosphate
Metals and ions: Zn2+ (dependent on)
KM: 0.0026 mM for phosphoenolpyruvate (pH 7.8, Zn2+-reconstituted enzyme); 0.0053 mM for phosphoenolpyruvate (pH 7.8, Cd2+-reconstituted enzyme); 0.0058 mM for phosphoenolpyruvate (pH 7.8, Cu2+-reconstituted enzyme); 0.0075 mM for phosphoenolpyruvate (pH 7.8, Co2+-reconstituted enzyme)
kcat: 0.1 s-1 for phosphoenolpyruvate (pH 7.8, Co2+-reconstituted enzyme); 0.1 s-1 for phosphoenolpyruvate (pH 7.8, Cu2+-reconstituted enzyme); 0.3 s-1 for phosphoenolpyruvate (pH 7.8, Zn2+-reconstituted enzyme); 1 s-1 for phosphoenolpyruvate (pH 7.8, Cd2+-reconstituted enzyme)
Names used: 3-deoxy-D-manno-octulosonate-8-phosphate synthase

Shulami, S.; Furdui, C.; Adir, N.; Shoham, Y.; Anderson, K.S.; Baasov, T. A reciprocal single mutation affects the metal requirement of 3-deoxy-D-manno-2-octulosonate-8-phosphate (KDO8P) synthases from Aquifex pyrophilus and Escherichia coli (2004), J. Biol. Chem., 279, 45110-45120.
Organisms: Aquifex pyrophilus, Escherichia coli
Protein: kdsA (Q8GLK7) [Aquifex pyrophilus]; kdsA (P0A715) [Escherichia coli]
Substrates and products: phosphoenolpyruvate + D-arabinose 5-phosphate -> 2-dehydro-3-deoxy-D-octonate 8-phosphate + phosphate [Escherichia coli, Aquifex pyrophilus]
Metals and ions: Cd2+ (increase in steady-state rate of wild-type enzyme, Km: 0.0006 mM) [Aquifex pyrophilus]; Iron (wild-type enzyme contains 0.19 mol of iron per mol of enzyme, mutant enzyme c11N contains 0.22 mol of iron per mol of enzyme) [Aquifex pyrophilus]; Magnesium (wild-type enzyme contains 0.05 mol of magnesium per mol of enzyme, mutant enzyme N26C contains 0.4 mol of magnesium per mol of enzyme) [Escherichia coli]; Mn2+ (200fold increase in steady-state rate of wild-type enzyme, Km: 0.01 mM. Addition of Mn2+ up to 2 mM does not stimulate the reaction rate of C11N mutant) [Aquifex pyrophilus]; Zinc (wild-type enzyme contains 0.05 mol of zinc per mol of enzyme, mutant enzyme N26C contains 0.2 mol of zinc per mol of enzyme) [Escherichia coli]; Zinc (wild-type enzyme contains 0.26 mol per mol of enzyme, mutant enzyme c11N contains 0.02 mol of zinc per mol of enzyme.) [Aquifex pyrophilus]
Activators (+): EDTA [Escherichia coli]
Inhibitors (-): 1,10-phenanthroline (inhibits wild-type enzyme, no inhibition of mutant enzyme C11N) [Aquifex pyrophilus]; EDTA (inhibits wild-type enzyme, no inhibition of mutant enzyme C11N) [Aquifex pyrophilus]
KM: 0.0058 mM for phosphoenolpyruvate (pH 7.5, 37°C, Cd2+ mutant enzyme N26C) [Escherichia coli]; 0.006 mM for phosphoenolpyruvate (pH 7.5, 37°C, wild-type enzyme) [Escherichia coli]; 0.017 mM for phosphoenolpyruvate (pH 7.5, 60°C, mutant enzyme C11N, EDTA-treated) [Aquifex pyrophilus]; 0.019 mM for phosphoenolpyruvate (pH 7.5, 37°C, Mn2+ mutant enzyme N26C) [Escherichia coli]; 0.02 mM for D-arabinose 5-phosphate (pH 7.5, 37°C, wild-type enzyme) [Escherichia coli]; 0.026 mM for phosphoenolpyruvate (pH 7.5, 60°C, wild-type Mn2+-enzyme) [Aquifex pyrophilus]; 0.032 mM for phosphoenolpyruvate (pH 7.5, 37°C, mutant enzyme N26C, EDTA-treated) [Escherichia coli]; 0.067 mM for D-arabinose 5-phosphate (pH 7.5, 60°C, wild-type Mn2+-enzyme) [Aquifex pyrophilus]; 0.07 mM for D-arabinose 5-phosphate (pH 7.5, 37°C, Mn2+ mutant enzyme N26C) [Escherichia coli]; 0.075 mM for D-arabinose 5-phosphate (pH 7.5, 37°C, mutant enzyme N26C, EDTA-treated) [Escherichia coli]; 0.11 mM for D-arabinose 5-phosphate (pH 7.5, 37°C, Cd2+ mutant enzyme N26C) [Escherichia coli]; 0.14 mM for D-arabinose 5-phosphate (pH 7.5, 60°C, mutant enzyme C11N, EDTA-treated) [Aquifex pyrophilus]
kcat: 0.36 s-1 for phosphoenolpyruvate (pH 7.5, 37°C, mutant enzyme N26C, EDTA-treated) [Escherichia coli]; 0.36 s-1 for D-arabinose 5-phosphate (pH 7.5, 37°C, mutant enzyme N26C, EDTA-treated) [Escherichia coli]; 0.42 s-1 for phosphoenolpyruvate (pH 7.5, 60°C, mutant enzyme C11N, EDTA-treated) [Aquifex pyrophilus]; 0.42 s-1 for D-arabinose 5-phosphate (pH 7.5, 60°C, mutant enzyme C11N, EDTA-treated) [Aquifex pyrophilus]; 1.9 s-1 for phosphoenolpyruvate (pH 7.5, 37°C, Cd2+ mutant enzyme N26C) [Escherichia coli]; 1.9 s-1 for D-arabinose 5-phosphate (pH 7.5, 37°C, Cd2+ mutant enzyme N26C) [Escherichia coli]; 1.9 s-1 for phosphoenolpyruvate (pH 7.5, 37°C, Mn2+ mutant enzyme N26C) [Escherichia coli]; 1.9 s-1 for D-arabinose 5-phosphate (pH 7.5, 37°C, Mn2+ mutant enzyme N26C) [Escherichia coli]; 6.1 s-1 for phosphoenolpyruvate (pH 7.5, 37°C, wild-type enzyme) [Escherichia coli]; 6.1 s-1 for D-arabinose 5-phosphate (pH 7.5, 37°C, wild-type enzyme) [Escherichia coli]; 9 s-1 for phosphoenolpyruvate (pH 7.5, 60°C, wild-type Mn2+-enzyme) [Aquifex pyrophilus]; 9 s-1 for D-arabinose 5-phosphate (pH 7.5, 60°C, wild-type Mn2+-enzyme) [Aquifex pyrophilus]
Variants: C11N (enzyme retains 10% of the wild-type activity in absence of metal ions. Addition of divalent metal ions does not affect the catalytic activity of the mutant enzyme and the catalytic efficiency, i.e. the ratio of turnover number to Km-value, is reduced only 12fold, the mutant enzyme has become metal-independent) [Aquifex pyrophilus]; N26C (activity of the wild-type enzyme is independent of metal ions, the activity of mutant enzyme is decreased by EDTA and increased by Mn2+ and Cd2+) [Escherichia coli]
Names used: 3-deoxy-D-manno-2-octulosonate-8-phosphate synthase [Escherichia coli, Aquifex pyrophilus]; Kdo8P synthase [Escherichia coli, Aquifex pyrophilus]

Matsuura, K.; Miyagawa, I.; Kobayashi, M.; Ohta, D.; Matoh, T. Arabidopsis 3-deoxy-D-manno-oct-2-ulosonate-8-phosphate synthase: cDNA cloning and expression analyses (2003), J. Exp. Bot., 54, 1785-1787.
Organisms: Arabidopsis sp., Arabidopsis sp. AtkdsA2, Arabidopsis thaliana
Protein: AtkdsA2 [Arabidopsis sp., Arabidopsis sp. AtkdsA2]; KDSA1 (Q9AV97) (AtkdsA1) [Arabidopsis thaliana]
Localisation: cytoplasm [Arabidopsis thaliana]
Source tissue: root (AtkdsA2 is predominantly expressed in roots) [Arabidopsis sp.]; shoot (AtkdsA1 is predominantly expressed in shoots) [Arabidopsis thaliana]
Cloning: expression in Escherichia coli [Arabidopsis sp., Arabidopsis thaliana]
Names used: AtkdsA1 [Arabidopsis thaliana]; AtkdsA2 [Arabidopsis sp.]

Vainer, R.; Belakhov, V.; Rabkin, E.; Baasov, T.; Adir, N. Crystal structures of Escherichia coli KDO8P synthase complexes reveal the source of catalytic irreversibility (2005), J. Mol. Biol., 351, 641-652.
Organisms: Escherichia coli
Protein: kdsA (P0A715)
Substrates and products: phosphoenolpyruvate + D-arabinose 5-phosphate => 2-dehydro-3-deoxy-D-octonate 8-phosphate + phosphate
Crystal structure: structures of apo-enzyme and of binary complexes with the substrates phosphoenolpyruvate, the product 2-dehydro-3-deoxy-D-octonate 8-phosphate and the catalytically inactive 1-deoxy analog of arabinose 5-phosphate
Names used: Kdo8P synthase

Delmas, F.; Petit, J.; Joubes, J.; Seveno, M.; Paccalet, T.; Hernould, M.; Lerouge, P.; Mouras, A.; Chevalier, C. The gene expression and enzyme activity of plant 3-deoxy-D-manno-2-octulosonic acid-8-phosphate synthase are preferentially associated with cell division in a cell cycle-dependent manner (2003), Plant Physiol., 133, 348-360.
Organisms: Nicotiana tabacum, Solanum lycopersicum
Protein: kdsA (Q7XZC8) [Nicotiana tabacum]; kdsA (Q9ARD1) [Solanum lycopersicum]
Substrates and products: phosphoenolpyruvate + D-arabinose 5-phosphate -> 2-dehydro-3-deoxy-D-octonate 8-phosphate + phosphate [Solanum lycopersicum, Nicotiana tabacum]
Source tissue: cell suspension culture (synchronized Bright-Yellow 2. The expression of the gene is associated with the M phase of the cell cycle) [Nicotiana tabacum]; fruit (LekdsA mRNAs are preferentially expressed in dividing tissues during fruit development) [Solanum lycopersicum]; leaf (in fulla differentiated leaves the basal activity is 1.5fold lower than in immature leAVES) [Solanum lycopersicum]; meristem [Solanum lycopersicum]
Cloning: expression in Salmonella enterica serovar typhimurium [Solanum lycopersicum]
Names used: 3-deoxy-D-manno-2-octulosonic acid-8-phosphate synthase [Solanum lycopersicum, Nicotiana tabacum]; KDO-8-P synthase [Solanum lycopersicum, Nicotiana tabacum]

Li, Z.; Sau, A.K.; Furdui, C.M.; Anderson, K.S. Probing the role of tightly bound phosphoenolpyruvate in Escherichia coli 3-deoxy-d-manno-octulosonate 8-phosphate synthase catalysis using quantitative time-resolved electrospray ionization mass spectrometry in the millisecond time range (2005), Anal. Biochem., 343, 35-47.
Organisms: Escherichia coli
Substrates and products: phosphoenolpyruvate + D-arabinose 5-phosphate => 2-dehydro-3-deoxy-D-octonate 8-phosphate + phosphate
kcat: 100 s-1 for phosphoenolpyruvate (in 10 mM ammonium acetate buffer, pH 7.8)
Storage: 4°C, in 20 mM ammonium acetate (pH 7.8), overnight, remains stable in the phosphoenol-bound state
Names used: 3-deoxy-D-manno-octulosonate 8-phosphate synthase; Kdo8P synthase

Kona, F.; Xu, X.; Martin, P.; Kuzmic, P.; Gatti, D.L. Structural and mechanistic changes along an engineered path from metallo to nonmetallo 3-deoxy-D-manno-octulosonate 8-phosphate synthases (2007), Biochemistry, 46, 4532-4544.
Organisms: Aquifex aeolicus
Protein: kdsA (O66496)
Substrates and products: phosphoenolpyruvate + D-arabinose 5-phosphate + H2O -> 2-dehydro-3-deoxy-D-octonate 8-phosphate + phosphate
Metals and ions: Cd2+ (0.05 mM)
Variants: C11N (mutant is not capable of binding metal and lacks the structural asymmetry among subunits with regard to substrate binding and conformation of the L7 loop, shows decreased thermal stability); C11N/S235P/Q237A (mutant is not capable of binding metal and lacks the structural asymmetry among subunits with regard to substrate binding and conformation of the L7 loop, shows decreased thermal stability); P10M/C11N (mutant is not capable of binding metal and lacks the structural asymmetry among subunits with regard to substrate binding and conformation of the L7 loop, shows decreased thermal stability); P10M/C11N/S235P/Q237A (mutant is not capable of binding metal and lacks the structural asymmetry among subunits with regard to substrate binding and conformation of the L7 loop, shows decreased thermal stability)
Cloning: expressed in Escherichia coli
Names used: 3-deoxy-D-manno-octulosonate 8-phosphate synthase; EC 4.1.2.16 (formerly); Kdo8P synthase; KDO8PS

Ahn, M.; Cochrane, F.C.; Patchett, M.L.; Parker, E.J. Arabinose 5-phosphate analogues as mechanistic probes for Neisseria meningitidis 3-deoxy-D-manno-octulosonate 8-phosphate synthase (2008), Bioorg. Med. Chem., 16, 9830-9836.
Organisms: Neisseria meningitidis
Protein: kdsA (Q9JZ55)
Substrates and products: D-ribose 5-phosphate, D-lyxose 5-phosphate, and D-xylose 5-phosphate with altered configuration at C2, C3 or both C2 and C3 relative to D-arabinose 5-phosphate are no substrates for KDO8P synthase; phosphoenolpyruvate + D-arabinose 5-phosphate + H2O -> 2-dehydro-3-deoxy-D-octonate 8-phosphate + phosphate; phosphoenolpyruvate + L-xylose 5-phosphate + H2O -> ?
KM: 0.001 mM for phosphoenolpyruvate (Km less than 0.001 mM, in the presence of D-arabinose 5-phosphate, at 30°C); 0.0025 mM for phosphoenolpyruvate (in the presence of L-xylose 5-phosphate, at 30°C); 0.012 mM for D-arabinose 5-phosphate (at 30°C); 0.057 mM for L-xylose 5-phosphate (at 30°C)
kcat: 1.1 s-1 for L-xylose 5-phosphate (at 30°C); 2.7 s-1 for D-arabinose 5-phosphate (at 30°C)
Specific activity: 0.6 µmol/min/mg (crude cell lysate, at 25°C and pH 7.5); 2 µmol/min/mg (purified enzyme, at 25°C and pH 7.5)
Variants: N59A (mutant retains less than 1% of the wild type activity)
Molecular weight: 30000 Da (SDS-PAGE)
Cloning: expressed in Escherichia coli BL21(DE3) cells
Purification: Source 15Q column chromatography and Source 15Phe column chromatography
Names used: 3-deoxy-D-manno-octulosonate 8-phosphate synthase; Kdo8P synthase

Delmas, F.; Seveno, M.; Northey, J.G.; Hernould, M.; Lerouge, P.; McCourt, P.; Chevalier, C. The synthesis of the rhamnogalacturonan II component 3-deoxy-D-manno-2-octulosonic acid (Kdo) is required for pollen tube growth and elongation (2008), J. Exp. Bot., 59, 2639-2647.
Organisms: Arabidopsis thaliana
Protein: KDSA1 (Q9AV97)
Substrates and products: phosphoenolpyruvate + D-arabinose 5-phosphate -> 2-dehydro-3-deoxy-D-octonate 8-phosphate + phosphate
Source tissue: isoform AtkdsA2 gene expression is preferentially associated with plantlet organs displaying a meristematic activity
Names used: EC 4.1.2.16 (formerly); KDO-8-P synthase; KdsA

Kona, F.; Tao, P.; Martin, P.; Xu, X.; Gatti, D.L. Electronic structure of the metal center in the Cd(2+), Zn(2+), and Cu(2+) substituted forms of KDO8P synthase: implications for catalysis (2009), Biochemistry, 48, 3610-3630.
Organisms: Aquifex aeolicus
Protein: kdsA (O66496)
Natural substrates and products: phosphoenolpyruvate + D-arabinose 5-phosphate + H2O -> 2-dehydro-3-deoxy-D-octonate 8-phosphate + phosphate
Metals and ions: Cd2+ (second in enzyme activity, square pyramidal delocalized electronic structure computed with quantum mechanics/molecular mechanics geometry optimization); Cu2+ (third in enzyme activity, octahedral or distorted tetrahedral delocalized electronic structure computed with quantum mechanics/molecular mechanics geometry optimization, product is bound in its linear conformation in the crystal structure of the enzyme with Cu2+, greenish color of enzyme, new absorption peak at 380 nm instead of 505 nm); Fe2+ (unsubstituted enzyme with lowest enzyme activity); the type of metal bound in the active site affects the behavior of the enzyme in vivo and the rate of product release in the crystal environment; Zn2+ (highest enzyme activity, square pyramidal delocalized electronic structure computed with quantum mechanics/molecular mechanics geometry optimization)
KM: 0.0000066 mM for phosphoenolpyruvate (same enzyme preparation as before, substitution with 5 microM Cu2+, pH 5.0, 40°C); 0.00004 mM for phosphoenolpyruvate (independently prepared enzyme, substitution with 50 microM Cd2+, pH 5.0, 40°C); 0.00014 mM for phosphoenolpyruvate (same enzyme preparation as following, substitution with 50 microM Cd2+, 100 mM Tris-acetate, pH 7.5, 40°C); 0.00015 mM for phosphoenolpyruvate (same enzyme preparation as following, substitution with 5 microM Cu2+, 100 mM Tris-acetate, pH 7.5, 40°C); 0.00016 mM for phosphoenolpyruvate (independently prepared enzyme, substitution with 50 microM Cd2+, 100 mM Tris-acetate, pH 7.5, 40°C); 0.00016 mM for phosphoenolpyruvate (recombinant enzyme produced in Escherichia coli, native Zn2+ and Fe2+ not substituted, 100 mM Tris-acetate, pH 7.5, 40°C); 0.00028 mM for phosphoenolpyruvate (same enzyme preparation as following, substitution with 50 microM Zn2+, 100 mM Tris-acetate, pH 7.5, 40°C); 0.0005 mM for D-arabinose 5-phosphate (same enzyme preparation as following, substitution with 50 microM Zn2+, 100 mM Tris-acetate, pH 7.5, 40°C); 0.00123 mM for D-arabinose 5-phosphate (recombinant enzyme produced in Escherichia coli, native Zn2+ and Fe2+ not substituted, 100 mM Tris-acetate, pH 7.5, 40°C); 0.00156 mM for D-arabinose 5-phosphate (same enzyme preparation as following, substitution with 5 microM Cu2+, 100 mM Tris-acetate, pH 7.5, 40°C); 0.002 mM for D-arabinose 5-phosphate (same enzyme preparation as following, substitution with 50 microM Cd2+, 100 mM Tris-acetate, pH 7.5, 40°C); 0.00227 mM for D-arabinose 5-phosphate (independently prepared enzyme, substitution with 50 microM Cd2+, pH 5.0, 40°C); 0.00318 mM for D-arabinose 5-phosphate (independently prepared enzyme, substitution with 50 microM Cd2+, 100 mM Tris-acetate, pH 7.5, 40°C); 0.01926 mM for D-arabinose 5-phosphate (same enzyme preparation as before, substitution with 5 microM Cu2+, pH 5.0, 40°C)
kcat: 0.31 s-1 for phosphoenolpyruvate (recombinant enzyme produced in Escherichia coli, native Zn2+ and Fe2+ not substituted, 100 mM Tris-acetate, pH 7.5, 40°C); 0.34 s-1 for phosphoenolpyruvate (enzyme preparation 1, substitution with 5 microM Cu2+, 100 mM Tris-acetate, pH 7.5, 40°C); 0.36 s-1 for phosphoenolpyruvate (enzyme preparation 1, substitution with 5 microM Cu2+, pH 5.0, 40°C); 0.41 s-1 for phosphoenolpyruvate (enzyme preparation 1, substitution with 50 microM Cd2+, 100 mM Tris-acetate, pH 7.5, 40°C); 0.46 s-1 for phosphoenolpyruvate (independent enzyme preparation 2, substitution with 50 microM Cd2+, pH 5.0, 40°C); 0.47 s-1 for phosphoenolpyruvate (enzyme preparation 1, substitution with 50 microM Zn2+, 100 mM Tris-acetate, pH 7.5, 40°C); 0.48 s-1 for phosphoenolpyruvate (independent preparation 2 enzyme, substitution with 50 microM Cd2+, 100 mM Tris-acetate, pH 7.5, 40°C)
Function: metabolism (catalyzes the formation of 3-deoxy-D-manno-octulosonate 8-phosphate (KDO8P), a key precursor in the biosynthesis of the endotoxin of Gram-negative bacteria)
Crystal structure: data reading at -173°C
Cloning: in Escherichia coli with plasmid pet28a
Purification: enzyme purification followed by incubation with 50 microM Cd2+, Zn2+, or Cu2+ in 20 mM Tris-HCl buffer, pH 7.5, to substitute the metal ions Fe2+ or Co2+
Names used: 3-deoxy-D-manno-octulosonate 8-phosphate synthase; Kdo8P synthase; KDO8PS

Li, Z.; Sau, A. Probing the subunit-subunit interaction of the tetramer of E. coli KDO8P synthase by electrospray ionization mass spectrometry (2009), Chin. J. Chem., 27, 111-116.
Organisms: Escherichia coli
Protein: kdsA (P0A715)
Natural substrates and products: phosphoenolpyruvate + D-arabinose 5-phosphate + H2O -> 2-dehydro-3-deoxy-D-octonate 8-phosphate + phosphate
Subunits: dimer (2 * 30845, ESI-MS, predominant in unbound enzyme in complex with substrate D-arabinose 5-phosphate or product 3-deoxy-D-manno-octulosonate 8-phosphate, phosphoenolpyruvate-bound and unbound enzyme exists as dimer); monomer (1 * 30845, ESI-MS, unbound enzyme with substrate phosphoenolpyruvate or product phosphate favors the formation of monomers, phosphoenolpyruvate-bound and unbound enzyme exists as monomer); tetramer (4 * 30845, ESI-MS, phosphoenolpyruvate-bound enzyme exists as tetramer to a low extent, unbound enzyme does not exist in tetrameric state, phosphoenolpyrovate stabilizes the tetrameric structure and may bind at the same position as phosphate)
Molecular weight: 30845 Da (1 * 30845, ESI-MS, unbound enzyme with substrate phosphoenolpyruvate or product phosphate favors the formation of monomers, phosphoenolpyruvate-bound and unbound enzyme exists as monomer); 30845 Da (2 * 30845, ESI-MS, predominant in unbound enzyme in complex with substrate D-arabinose 5-phosphate or product 3-deoxy-D-manno-octulosonate 8-phosphate, phosphoenolpyruvate-bound and unbound enzyme exists as dimer); 30845 Da (4 * 30845, ESI-MS, phosphoenolpyruvate-bound enzyme exists as tetramer to a low extent, unbound enzyme does not exist in tetrameric state, phosphoenolpyrovate stabilizes the tetrameric structure and may bind at the same position as phosphate); 30850 Da (monomer, ESI-MS); 62680 Da (dimer, ESI-MS); 123400 Da (tetramer, ESI-MS)
Purification: overnight dialysis against 50 mM ammonium acetate, pH 7.8, 4°C, reconstitution with substrates and products
Names used: 3-deoxy-D-manno-octulosonate 8-phosphate synthase; Kdo8P synthase

Cochrane, F.C.; Cookson, T.V.; Jameson, G.B.; Parker, E.J. Reversing evolution: re-establishing obligate metal ion dependence in a metal-independent KDO8P synthase (2009), J. Mol. Biol., 390, 646-661.
Organisms: Neisseria meningitidis
Protein: kdsA (Q9JZ55)
Natural substrates and products: phosphoenolpyruvate + D-arabinose 5-phosphate + H2O -> 2-dehydro-3-deoxy-D-octonate 8-phosphate + phosphate
Metals and ions: Ba2+ (no activation of wild type enzyme and metal-dependent mutants, 37°C, 50 mM 1,3-bis[tris(hydroxymethyl)-methylamino]propane (BTP) buffer, pH 7.4); Ca2+ (no activation of wild type enzyme and metal-dependent mutants, 37°C, 50 mM 1,3-bis[tris(hydroxymethyl)-methylamino]propane (BTP) buffer, pH 7.4); Cd2+ (activation of metal-dependent mutants, inhibition of wild type and metal-independent mutants, 37°C, 50 mM 1,3-bis[tris(hydroxymethyl)-methylamino]propane (BTP) buffer, pH 7.4); Co2+ (no activation of wild type enzyme, adverse effect on mutant N23C, 37°C, 50 mM 1,3-bis[tris(hydroxymethyl)-methylamino]propane (BTP) buffer, pH 7.4); Cu2+ (no activation of mutant enzymes containing the N23C substitution, slight reduction of wild type enzyme activity, 37°C, 50 mM 1,3-bis[tris(hydroxymethyl)-methylamino]propane (BTP) buffer, pH 7.4); Fe2+ (no activation of wild type enzyme and metal-independent mutants, activation of N23C/D247E, N23C/C246S/D247E, inhibitory for N23C, N23C/C246S/P249A, N23C/C246S/D247E/P249A, 37°C, 50 mM 1,3-bis[tris(hydroxymethyl)-methylamino]propane (BTP) buffer, pH 7.4); Mg2+ (no activation of wild type enzyme and metal-dependent mutants, 37°C, 50 mM 1,3-bis[tris(hydroxymethyl)-methylamino]propane (BTP) buffer, pH 7.4); Mn2+ (no activation of wild type enzyme, activation of metal-dependent mutants, 15% reduced activity above 200 microM for mutant N23C/D247E/P249A, 37°C, 50 mM 1,3-bis[tris(hydroxymethyl)-methylamino]propane (BTP) buffer, pH 7.4); the metal chelator EDTA has no effect on the activity of the metal-independent wild type enzyme and on the metal-independent mutants C246S, D247E, D247E/P249A or P249A; Ni2+ (no activation of wild type enzyme and metal-dependent mutants, 37°C, 50 mM 1,3-bis[tris(hydroxymethyl)-methylamino]propane (BTP) buffer, pH 7.4); Sr2+ (no activation of wild type enzyme and metal-dependent mutants, 37°C, 50 mM 1,3-bis[tris(hydroxymethyl)-methylamino]propane (BTP) buffer, pH 7.4); Zn2+ (no activation of wild type enzyme, inhibitory for all cloned enzymes, 37°C, 50 mM 1,3-bis[tris(hydroxymethyl)-methylamino]propane (BTP) buffer, pH 7.4)
Inhibitors (-): Cd2+ (inhibition of metal-independent wild type and mutant enzymes D247E, P249A at 2 microM and above, inhibition of mutant 247E/P249A at 8 microM and above); Cu2+ (slight reduction of wild type enzyme activity); Fe2+ (inhibitory for N23C, N23C/C246S/P249A, N23C/C246S/D247E/P249A); Mn2+ (15% reduced activity above 200 microM for mutant N23C/D247E/P249A); Zn2+ (inhibitory for all cloned enzymes)
KM: N23C/C246S/D247E mutant control is barely active, 37°C, 50 mM 1,3-bis[tris(hydroxymethyl)-methylamino]propane (BTP) buffer, pH 7.4, 20 microM EDTA; N23C/C246S/D247E/P249A mutant control is barely active, 37°C, 50 mM 1,3-bis[tris(hydroxymethyl)-methylamino]propane (BTP) buffer, pH 7.4, 20 microM EDTA; N23C/C246S/P249A mutant control is barely active, 37°C, 50 mM 1,3-bis[tris(hydroxymethyl)-methylamino]propane (BTP) buffer, pH 7.4, 20 microM EDTA; 0.0024 mM for phosphoenolpyruvate (N23C/C247E mutant, 37°C, 50 mM 1,3-bis[tris(hydroxymethyl)-methylamino]propane (BTP) buffer, pH 7.4, 90 microM MnSO4.H2O); 0.0025 mM for phosphoenolpyruvate (wild type, 37°C, 50 mM 1,3-bis[tris(hydroxymethyl)-methylamino]propane (BTP) buffer, pH 7.4, 20 microM EDTA); 0.0027 mM for phosphoenolpyruvate (N23C/C247E/P249A mutant, 37°C, 50 mM 1,3-bis[tris(hydroxymethyl)-methylamino]propane (BTP) buffer, pH 7.4, 90 microM MnSO4.H2O); 0.0028 mM for phosphoenolpyruvate (N23C mutant control, 37°C, 50 mM 1,3-bis[tris(hydroxymethyl)-methylamino]propane (BTP) buffer, pH 7.4, 20 microM EDTA); 0.0033 mM for phosphoenolpyruvate (N23C/P249A mutant control, 37°C, 50 mM 1,3-bis[tris(hydroxymethyl)-methylamino]propane (BTP) buffer, pH 7.4, 20 microM EDTA); 0.0038 mM for phosphoenolpyruvate (N23C/P249A mutant, 37°C, 50 mM 1,3-bis[tris(hydroxymethyl)-methylamino]propane (BTP) buffer, pH 7.4, 90 microM MnSO4.H2O); 0.0047 mM for phosphoenolpyruvate (P249A mutant, 37°C, 50 mM 1,3-bis[tris(hydroxymethyl)-methylamino]propane (BTP) buffer, pH 7.4, 20 microM EDTA); 0.0049 mM for phosphoenolpyruvate (D247E mutant, 37°C, 50 mM 1,3-bis[tris(hydroxymethyl)-methylamino]propane (BTP) buffer, pH 7.4, 20 microM EDTA); 0.0054 mM for phosphoenolpyruvate (N23C mutant, 37°C, 50 mM 1,3-bis[tris(hydroxymethyl)-methylamino]propane (BTP) buffer, pH 7.4, 90 microM MnSO4.H2O); 0.0057 mM for D-arabinose 5-phosphate (wild type, 37°C, 50 mM 1,3-bis[tris(hydroxymethyl)-methylamino]propane (BTP) buffer, pH 7.4, 20 microM EDTA); 0.0066 mM for phosphoenolpyruvate (N23C/C246S mutant, 37°C, 50 mM 1,3-bis[tris(hydroxymethyl)-methylamino]propane (BTP) buffer, pH 7.4, 90 microM MnSO4.H2O); 0.0077 mM for phosphoenolpyruvate (N23C/C247E mutant control, 37°C, 50 mM 1,3-bis[tris(hydroxymethyl)-methylamino]propane (BTP) buffer, pH 7.4, 20 microM EDTA); 0.0085 mM for phosphoenolpyruvate (D247E/P249A mutant, 37°C, 50 mM 1,3-bis[tris(hydroxymethyl)-methylamino]propane (BTP) buffer, pH 7.4, 20 microM EDTA); 0.0093 mM for phosphoenolpyruvate (C246S mutant, 37°C, 50 mM 1,3-bis[tris(hydroxymethyl)-methylamino]propane (BTP) buffer, pH 7.4, 20 microM EDTA); 0.0095 mM for phosphoenolpyruvate (N23C/C246S/P249A mutant, 37°C, 50 mM 1,3-bis[tris(hydroxymethyl)-methylamino]propane (BTP) buffer, pH 7.4, 90 microM MnSO4.H2O); 0.012 mM for D-arabinose 5-phosphate (N23C mutant, 37°C, 50 mM 1,3-bis[tris(hydroxymethyl)-methylamino]propane (BTP) buffer, pH 7.4, 90 microM MnSO4.H2O); 0.012 mM for D-arabinose 5-phosphate (P249A mutant, 37°C, 50 mM 1,3-bis[tris(hydroxymethyl)-methylamino]propane (BTP) buffer, pH 7.4, 20 microM EDTA); 0.013 mM for D-arabinose 5-phosphate (N23C/P249A mutant, 37°C, 50 mM 1,3-bis[tris(hydroxymethyl)-methylamino]propane (BTP) buffer, pH 7.4, 90 microM MnSO4.H2O); 0.0153 mM for phosphoenolpyruvate (N23C/C246S/D247E mutant, 37°C, 50 mM 1,3-bis[tris(hydroxymethyl)-methylamino]propane (BTP) buffer, pH 7.4, 90 microM MnSO4.H2O); 0.017 mM for phosphoenolpyruvate (N23C/C247E/P249A mutant control, 37°C, 50 mM 1,3-bis[tris(hydroxymethyl)-methylamino]propane (BTP) buffer, pH 7.4, 20 microM EDTA); 0.022 mM for phosphoenolpyruvate (N23C/C246S/D247E/P249A mutant, 37°C, 50 mM 1,3-bis[tris(hydroxymethyl)-methylamino]propane (BTP) buffer, pH 7.4, 90 microM MnSO4.H2O); 0.05 mM for phosphoenolpyruvate (N23C/C246S mutant control, 37°C, 50 mM 1,3-bis[tris(hydroxymethyl)-methylamino]propane (BTP) buffer, pH 7.4, 20 microM EDTA); 0.06 mM for D-arabinose 5-phosphate (D247E mutant, 37°C, 50 mM 1,3-bis[tris(hydroxymethyl)-methylamino]propane (BTP) buffer, pH 7.4, 20 microM EDTA)
KM: 0.06 mM for D-arabinose 5-phosphate (N23C mutant control, 37°C, 50 mM 1,3-bis[tris(hydroxymethyl)-methylamino]propane (BTP) buffer, pH 7.4, 20 microM EDTA); 0.074 mM for D-arabinose 5-phosphate (D247E/P249A mutant, 37°C, 50 mM 1,3-bis[tris(hydroxymethyl)-methylamino]propane (BTP) buffer, pH 7.4, 20 microM EDTA); 0.097 mM for D-arabinose 5-phosphate (N23C/C246S mutant, 37°C, 50 mM 1,3-bis[tris(hydroxymethyl)-methylamino]propane (BTP) buffer, pH 7.4, 90 microM MnSO4.H2O); 0.107 mM for D-arabinose 5-phosphate (N23C/C247E/P249A mutant, 37°C, 50 mM 1,3-bis[tris(hydroxymethyl)-methylamino]propane (BTP) buffer, pH 7.4, 90 microM MnSO4.H2O); 0.109 mM for D-arabinose 5-phosphate (N23C/P249A mutant control, 37°C, 50 mM 1,3-bis[tris(hydroxymethyl)-methylamino]propane (BTP) buffer, pH 7.4, 20 microM EDTA); 0.14 mM for D-arabinose 5-phosphate (N23C/C247E mutant, 37°C, 50 mM 1,3-bis[tris(hydroxymethyl)-methylamino]propane (BTP) buffer, pH 7.4, 90 microM MnSO4.H2O); 0.19 mM for D-arabinose 5-phosphate (N23C/C246S/P249A mutant, 37°C, 50 mM 1,3-bis[tris(hydroxymethyl)-methylamino]propane (BTP) buffer, pH 7.4, 90 microM MnSO4.H2O); 0.213 mM for D-arabinose 5-phosphate (C246S mutant, 37°C, 50 mM 1,3-bis[tris(hydroxymethyl)-methylamino]propane (BTP) buffer, pH 7.4, 20 microM EDTA); 0.24 mM for D-arabinose 5-phosphate (N23C/C247E mutant control, 37°C, 50 mM 1,3-bis[tris(hydroxymethyl)-methylamino]propane (BTP) buffer, pH 7.4, 20 microM EDTA); 0.33 mM for D-arabinose 5-phosphate (N23C/C247E/P249A mutant control, 37°C, 50 mM 1,3-bis[tris(hydroxymethyl)-methylamino]propane (BTP) buffer, pH 7.4, 20 microM EDTA); 0.498 mM for D-arabinose 5-phosphate (N23C/C246S/D247E mutant, 37°C, 50 mM 1,3-bis[tris(hydroxymethyl)-methylamino]propane (BTP) buffer, pH 7.4, 90 microM MnSO4.H2O); 0.54 mM for D-arabinose 5-phosphate (N23C/C246S/D247E/P249A mutant, 37°C, 50 mM 1,3-bis[tris(hydroxymethyl)-methylamino]propane (BTP) buffer, pH 7.4, 90 microM MnSO4.H2O); 1.04 mM for D-arabinose 5-phosphate (N23C/C246S mutant control, 37°C, 50 mM 1,3-bis[tris(hydroxymethyl)-methylamino]propane (BTP) buffer, pH 7.4, 20 microM EDTA)